Pathway figure: An emerging research: the role of hepatocellular carcinoma-derived exosomal circRNAs in the immune microenvironment
Paper: An emerging research: the role of hepatocellular carcinoma-derived exosomal circRNAs in the immune microenvironment. Huang-Zhen Xu, et al. Front Immunol. 2023;14:1227150. PMC10518420, F3
Text mining of the figure suggests these Homo sapiens genes: NDUFA13, ZEB1, ADO, SMAD3, IFNG

Caption: Functions of hepatocellular carcinoma (HCC)-derived exosomal circRNAs on immune cells in the TME. Exosomal circRNAs reprogram the biological behavior of various immune cells. (A) HCC-derived exosomal circ-0074854 was delivered to macrophages to induce pro-tumorigenic cell polarization toward the M2 phenotype. It also interacts with human antigen R (HuR) to promote HCC migration and invasion through the zinc finger E-box binding homeobox 1/epithelial–mesenchymal transition (ZEB1/EMT) pathway. (B) HCC-derived exosomal transmembrane protein 181 circRNA (circTMEM181) acts as a sponge for microRNA 488-3p (miR-488-3p) and up-regulates CD39 expression in macrophages, acting synergistically with CD73 to activate the extracellular adenosine triphosphate (eATP)–adenosine pathway in HCC cells, producing excessive quantities of adenosine that impair T cell function. (C) HCC derived exosomal Gse1 coiled coil protein circRNA (circGSE1) induces the amplification of regulatory T cells (Tregs) via the miR-324-5p/transforming growth factor beta receptor 1 (TGFBR1)/SMAD family member 3 (Smad3) axis. (D) HCC derived exosomal circUHRF1 is delivered to NKs, triggers NKs exhaustion via the miR-449c-5p/TIM3 pathway, and inhibits IFN-γ and TNF-α secretion.
